Curated chemical-gene interactions, Comparative Toxicogenomics Database (part 30 of 41)
Organism: Mus musculus

- [the compound co-treated with Dietary Sucrose] results in decreased cholesterol homeostasis, in Liver (PMID 28275691)
- [the compound co-treated with Dietary Sucrose] results in decreased cholesterol homeostasis, in Plasma (PMID 28275691)
- [[the compound co-treated with Dietary Sucrose] results in decreased cholesterol homeostasis] which results in decreased abundance of Cholesterol Esters, in Liver (PMID 28275691)
- [[the compound co-treated with Dietary Sucrose] results in decreased cholesterol homeostasis] which results in increased abundance of Cholesterol, in Liver (PMID 28275691)
- [[the compound co-treated with Dietary Sucrose] results in decreased cholesterol homeostasis] which results in increased abundance of Cholesterol, in Plasma (PMID 28275691)
- [the compound co-treated with Particulate Matter] results in decreased cholesterol homeostasis, in Blood (PMID 27128347)
- [[the compound co-treated with Particulate Matter] results in decreased cholesterol homeostasis] which results in increased abundance of Cholesterol, in Blood (PMID 27128347)
- [the compound co-treated with perfluorooctane sulfonic acid] results in decreased cholesterol homeostasis, in Serum (PMID 32979393)
- [[the compound co-treated with perfluorooctane sulfonic acid] results in decreased cholesterol homeostasis] which results in increased abundance of Cholesterol, in Serum (PMID 32979393)
- [the compound co-treated with Streptozocin] results in decreased cholesterol homeostasis, in Blood (PMID 29382564)
- [the compound co-treated with Streptozocin] results in decreased cholesterol homeostasis, in Plasma (PMID 29988851)
- [the compound co-treated with Streptozocin] results in decreased cholesterol homeostasis, in Kidney (PMID 29988851)
- [[the compound co-treated with Streptozocin] results in decreased cholesterol homeostasis] which results in increased abundance of Cholesterol, in Blood (PMID 29382564)
- [[the compound co-treated with Streptozocin] results in decreased cholesterol homeostasis] which results in increased abundance of Cholesterol, in Plasma (PMID 29988851)
- [[the compound co-treated with Streptozocin] results in decreased cholesterol homeostasis] which results in increased abundance of Cholesterol, in Kidney (PMID 29988851)
- the compound promotes the reaction [NR1H4 gene mutant form affects cholesterol homeostasis], in Serum (PMID 22540009)
- the compound promotes the reaction [NR1H4 gene mutant form affects cholesterol homeostasis], in Liver (PMID 22540009)
- the compound results in decreased cholesterol homeostasis, in Blood (PMID 29382564, 30809151)
- the compound results in decreased cholesterol homeostasis, in Liver (PMID 28673684, 30745416, 35390440)
- the compound results in decreased cholesterol homeostasis, in Serum (PMID 27960282, 28673684, 29097212)
- the compound results in decreased cholesterol homeostasis, in Plasma (PMID 30713255, 32639145)
- the compound results in decreased cholesterol homeostasis, in Kidney (PMID 29988851)
- [the compound results in decreased cholesterol homeostasis] which results in decreased abundance of Cholesterol, HDL, in Serum (PMID 30745416)
- [the compound results in decreased cholesterol homeostasis] which results in increased abundance of Cholesterol, in Liver (PMID 28673684, 30745416, 35390440)
- [the compound results in decreased cholesterol homeostasis] which results in increased abundance of Cholesterol, in Serum (PMID 27960282, 28673684, 29097212)
- [the compound results in decreased cholesterol homeostasis] which results in increased abundance of Cholesterol, in Plasma (PMID 30713255, 32639145)
- [the compound results in decreased cholesterol homeostasis] which results in increased abundance of Cholesterol, in Blood (PMID 29382564)
- [the compound results in decreased cholesterol homeostasis] which results in increased abundance of Cholesterol, in Kidney (PMID 29988851)
- [the compound results in decreased cholesterol homeostasis] which results in increased abundance of Cholesterol, LDL, in Blood (PMID 30809151)
- FGF15 gene mutant form inhibits the reaction [the compound results in decreased cholesterol homeostasis], in Liver (PMID 28673684)
- FGF15 gene mutant form inhibits the reaction [[the compound results in decreased cholesterol homeostasis] which results in increased abundance of Cholesterol], in Liver (PMID 28673684)
- Glucagon analog inhibits the reaction [[the compound co-treated with Streptozocin] results in decreased cholesterol homeostasis], in Plasma (PMID 29988851)
- Glucagon analog inhibits the reaction [[the compound co-treated with Streptozocin] results in decreased cholesterol homeostasis], in Kidney (PMID 29988851)
- Glucagon analog inhibits the reaction [[[the compound co-treated with Streptozocin] results in decreased cholesterol homeostasis] which results in increased abundance of Cholesterol], in Plasma (PMID 29988851)
- Glucagon analog inhibits the reaction [[[the compound co-treated with Streptozocin] results in decreased cholesterol homeostasis] which results in increased abundance of Cholesterol], in Kidney (PMID 29988851)
- Glucagon analog inhibits the reaction [the compound results in decreased cholesterol homeostasis], in Kidney (PMID 29988851)
- Glucagon analog inhibits the reaction [[the compound results in decreased cholesterol homeostasis] which results in increased abundance of Cholesterol], in Kidney (PMID 29988851)
- kuwanon G inhibits the reaction [[APOE gene mutant form results in increased susceptibility to the compound] which results in decreased cholesterol homeostasis], in Serum (PMID 29355567)
- [Lipopolysaccharides co-treated with the compound] results in decreased cholesterol homeostasis, in Serum (PMID 28624443)
- [[Lipopolysaccharides co-treated with the compound] results in decreased cholesterol homeostasis] which results in increased abundance of Cholesterol, in Serum (PMID 28624443)
- neohesperidin inhibits the reaction [[the compound affects cholesterol homeostasis] which results in increased abundance of Cholesterol], in Liver (PMID 28554169)
- neohesperidin inhibits the reaction [[the compound affects cholesterol homeostasis] which results in increased abundance of Cholesterol], in Muscle, Skeletal (PMID 28554169)
- neohesperidin inhibits the reaction [[the compound affects cholesterol homeostasis] which results in increased abundance of Cholesterol], in Plasma (PMID 28554169)
- obeticholic acid inhibits the reaction [the compound results in decreased cholesterol homeostasis], in Liver (PMID 30745416)
- obeticholic acid inhibits the reaction [the compound results in decreased cholesterol homeostasis], in Serum (PMID 30745416)
- obeticholic acid inhibits the reaction [[the compound results in decreased cholesterol homeostasis] which results in increased abundance of Cholesterol], in Liver (PMID 30745416)
- obeticholic acid inhibits the reaction [[the compound results in decreased cholesterol homeostasis] which results in increased abundance of Cholesterol], in Serum (PMID 30745416)
- perfluorooctane sulfonic acid inhibits the reaction [the compound results in decreased cholesterol homeostasis], in Serum (PMID 32979393)
- perfluorooctane sulfonic acid inhibits the reaction [[the compound results in decreased cholesterol homeostasis] which results in increased abundance of Cholesterol], in Serum (PMID 32979393)
- Plant Extracts inhibits the reaction [the compound results in decreased cholesterol homeostasis], in Plasma (PMID 30713255)
- Plant Extracts inhibits the reaction [[the compound results in decreased cholesterol homeostasis] which results in increased abundance of Cholesterol], in Plasma (PMID 30713255)
- Silymarin inhibits the reaction [the compound results in decreased cholesterol homeostasis], in Plasma (PMID 30713255)
- Silymarin inhibits the reaction [[the compound results in decreased cholesterol homeostasis] which results in increased abundance of Cholesterol], in Plasma (PMID 30713255)
- tectorigenin inhibits the reaction [the compound results in decreased cholesterol homeostasis], in Serum (PMID 35390440)
- tectorigenin inhibits the reaction [the compound results in decreased cholesterol homeostasis], in Liver (PMID 35390440)
- tectorigenin inhibits the reaction [[the compound results in decreased cholesterol homeostasis] which results in increased abundance of Cholesterol], in Serum (PMID 35390440)
- tectorigenin inhibits the reaction [[the compound results in decreased cholesterol homeostasis] which results in increased abundance of Cholesterol], in Liver (PMID 35390440)
- tuberostemonine inhibits the reaction [the compound results in decreased cholesterol homeostasis], in Liver (PMID 37236577)
- 2-(2,5-difluorophenyl)-5-(2-(methylsulfonyl)-2,6-dihydropyrrolo(3,4-c)pyrazol-5(4H)-yl)tetrahydro-2H-pyran-3-amine inhibits the reaction [[the compound affects cholesterol metabolic process] which results in increased abundance of Cholesterol], in Serum (PMID 34533252)
- 2,3,5-trichloro-6-phenyl-(1,4)benzoquinone promotes the reaction [[APOE protein affects the susceptibility to the compound] which affects cholesterol metabolic process], in Aorta (PMID 35349355)
- [2,3,5-trichloro-6-phenyl-(1,4)benzoquinone promotes the reaction [[APOE protein affects the susceptibility to the compound] which affects cholesterol metabolic process]] which affects the abundance of Cholesterol, in Aorta (PMID 35349355)
- [2,3,5-trichloro-6-phenyl-(1,4)benzoquinone promotes the reaction [[APOE protein affects the susceptibility to the compound] which affects cholesterol metabolic process]] which affects the abundance of Cholesterol, LDL, in Aorta (PMID 35349355)
- [APOE protein affects the susceptibility to the compound] which affects cholesterol metabolic process, in Serum (PMID 32976958, 34426332, 38237221)
- [APOE protein affects the susceptibility to the compound] which affects cholesterol metabolic process, in Liver (PMID 32976958)
- [[APOE protein affects the susceptibility to the compound] which affects cholesterol metabolic process] which affects the abundance of Cholesterol, in Serum (PMID 32976958, 34426332, 38237221)
- [[APOE protein affects the susceptibility to the compound] which affects cholesterol metabolic process] which affects the abundance of Cholesterol, in Liver (PMID 32976958)
- [[APOE protein affects the susceptibility to the compound] which affects cholesterol metabolic process] which affects the abundance of Cholesterol, HDL, in Serum (PMID 34426332)
- [[APOE protein affects the susceptibility to the compound] which affects cholesterol metabolic process] which affects the abundance of Cholesterol, LDL, in Serum (PMID 34426332, 38237221)
- [[APOE protein affects the susceptibility to the compound] which affects cholesterol metabolic process] which affects the abundance of Cholesterol, LDL analog, in Serum (PMID 38237221)
- Arsenic Trioxide affects the reaction [[[APOE protein affects the susceptibility to the compound] which affects cholesterol metabolic process] which affects the abundance of Cholesterol], in Serum (PMID 38237221)
- Atorvastatin inhibits the reaction [[[APOE protein affects the susceptibility to the compound] which affects cholesterol metabolic process] which affects the abundance of Cholesterol], in Liver (PMID 32976958)
- Atorvastatin inhibits the reaction [[[APOE protein affects the susceptibility to the compound] which affects cholesterol metabolic process] which affects the abundance of Cholesterol], in Serum (PMID 32976958)
- Atorvastatin inhibits the reaction [[the compound affects cholesterol metabolic process] which results in increased abundance of Cholesterol], in Serum (PMID 36006763)
- [Cadmium co-treated with the compound] affects cholesterol metabolic process, in Plasma (PMID 34998821)
- [[Cadmium co-treated with the compound] affects cholesterol metabolic process] which results in increased abundance of Cholesterol, in Plasma (PMID 34998821)
- CAV1 protein affects the reaction [[2,3,5-trichloro-6-phenyl-(1,4)benzoquinone promotes the reaction [[APOE protein affects the susceptibility to the compound] which affects cholesterol metabolic process]] which affects the abundance of Cholesterol], in Aorta (PMID 35349355)
- CAV1 protein affects the reaction [[2,3,5-trichloro-6-phenyl-(1,4)benzoquinone promotes the reaction [[APOE protein affects the susceptibility to the compound] which affects cholesterol metabolic process]] which affects the abundance of Cholesterol, LDL], in Aorta (PMID 35349355)
- celastrol inhibits the reaction [[the compound affects cholesterol metabolic process] which results in increased abundance of Cholesterol], in Serum (PMID 35679966)
- celastrol inhibits the reaction [[the compound affects cholesterol metabolic process] which results in increased abundance of Cholesterol, LDL], in Serum (PMID 35679966)
- [Cholesterol, Dietary co-treated with the compound] affects cholesterol metabolic process, in Serum (PMID 32923658)
- [[Cholesterol, Dietary co-treated with the compound] affects cholesterol metabolic process] which results in increased abundance of Cholesterol, in Serum (PMID 32923658)
- [[Cholesterol, Dietary co-treated with the compound] affects cholesterol metabolic process] which results in increased abundance of Cholesterol, HDL, in Serum (PMID 32923658)
- the compound affects cholesterol metabolic process, in Serum (PMID 31408376, 31730885, 32735172)
- the compound affects cholesterol metabolic process, in Liver (PMID 26400185, 31730885, 32759940)
- the compound affects cholesterol metabolic process, in Plasma (PMID 32745781, 32780721, 33421258)
- [the compound affects cholesterol metabolic process] which results in decreased abundance of Cholesterol, HDL, in Plasma (PMID 33421258, 34902249, 37952698)
- [the compound affects cholesterol metabolic process] which results in decreased abundance of Cholesterol, HDL, in Serum (PMID 34426332, 35679966, 36592823)
- [the compound affects cholesterol metabolic process] which results in decreased abundance of Cholesterol, HDL, in Liver (PMID 36592823)
- [the compound affects cholesterol metabolic process] which results in increased abundance of Cholesterol, in Serum (PMID 31408376, 31730885, 32735172)
- [the compound affects cholesterol metabolic process] which results in increased abundance of Cholesterol, in Liver (PMID 26400185, 31730885, 32759940)
- [the compound affects cholesterol metabolic process] which results in increased abundance of Cholesterol, in Plasma (PMID 32745781, 32780721, 33421258)
- [the compound affects cholesterol metabolic process] which results in increased abundance of Cholesterol, HDL, in Serum (PMID 31408376, 33070067, 39265716)
- [the compound affects cholesterol metabolic process] which results in increased abundance of Cholesterol, LDL, in Serum (PMID 34426332, 35679966, 36592823)
- [the compound affects cholesterol metabolic process] which results in increased abundance of Cholesterol, LDL, in Plasma (PMID 32745781, 33421258, 34902249)
- [the compound affects cholesterol metabolic process] which results in increased abundance of Cholesterol, LDL, in Liver (PMID 36592823)
- [the compound co-treated with 2-chloro-N-(4-chlorobiphenyl-2-yl)nicotinamide co-treated with Captan co-treated with Chlorpyrifos co-treated with thiacloprid co-treated with Thiophanate co-treated with Ziram] affects cholesterol metabolic process, in Plasma (PMID 32745781)
- [[the compound co-treated with 2-chloro-N-(4-chlorobiphenyl-2-yl)nicotinamide co-treated with Captan co-treated with Chlorpyrifos co-treated with thiacloprid co-treated with Thiophanate co-treated with Ziram] affects cholesterol metabolic process] which results in increased abundance of Cholesterol, in Plasma (PMID 32745781)
- [[the compound co-treated with 2-chloro-N-(4-chlorobiphenyl-2-yl)nicotinamide co-treated with Captan co-treated with Chlorpyrifos co-treated with thiacloprid co-treated with Thiophanate co-treated with Ziram] affects cholesterol metabolic process] which results in increased abundance of Cholesterol, LDL, in Plasma (PMID 32745781)
- [the compound co-treated with bisphenol AF] affects cholesterol metabolic process, in Liver (PMID 36632902)
- [[the compound co-treated with bisphenol AF] affects cholesterol metabolic process] which results in decreased abundance of Cholesterol, in Liver (PMID 36632902)
- [[the compound co-treated with bisphenol AF] affects cholesterol metabolic process] which results in decreased abundance of Cholesterol Esters, in Liver (PMID 36632902)
- [the compound co-treated with bisphenol F] affects cholesterol metabolic process, in Liver (PMID 36632902)
- [[the compound co-treated with bisphenol F] affects cholesterol metabolic process] which results in decreased abundance of Cholesterol, in Liver (PMID 36632902)
- [[the compound co-treated with bisphenol F] affects cholesterol metabolic process] which results in decreased abundance of Cholesterol Esters, in Liver (PMID 36632902)
- [[the compound co-treated with Cholesterol, Dietary] affects cholesterol metabolic process] which results in increased abundance of Cholesterol, in Plasma (PMID 26942110)
- [the compound co-treated with Cholesterol, Dietary co-treated with Dietary Sucrose co-treated with Fructose] affects cholesterol metabolic process, in Serum (PMID 37271273)
- [[the compound co-treated with Cholesterol, Dietary co-treated with Dietary Sucrose co-treated with Fructose] affects cholesterol metabolic process] which results in increased abundance of Cholesterol, in Serum (PMID 37271273)
- [the compound co-treated with Cholesterol, Dietary co-treated with Dietary Sucrose co-treated with Fructose co-treated with Ethanol] affects cholesterol metabolic process, in Serum (PMID 37271273)
- [[the compound co-treated with Cholesterol, Dietary co-treated with Dietary Sucrose co-treated with Fructose co-treated with Ethanol] affects cholesterol metabolic process] which results in increased abundance of Cholesterol, in Serum (PMID 37271273)
- [the compound co-treated with endosulfan sulfate] affects cholesterol metabolic process, in Serum (PMID 33070067)
- [[the compound co-treated with endosulfan sulfate] affects cholesterol metabolic process] which results in increased abundance of Cholesterol, LDL, in Serum (PMID 33070067)
- [the compound co-treated with Streptozocin] affects cholesterol metabolic process, in Serum (PMID 33359794)
- [[the compound co-treated with Streptozocin] affects cholesterol metabolic process] which results in decreased abundance of Cholesterol, HDL, in Serum (PMID 33359794)
- [[the compound co-treated with Streptozocin] affects cholesterol metabolic process] which results in increased abundance of Cholesterol, in Serum (PMID 33359794)
- [[the compound co-treated with Streptozocin] affects cholesterol metabolic process] which results in increased abundance of Cholesterol, LDL, in Serum (PMID 33359794)
- [the compound results in increased cholesterol metabolic process] which results in increased abundance of Cholesterol, in Liver (PMID 22227333)
- [Dietary Sucrose co-treated with the compound] affects cholesterol metabolic process, in Serum (PMID 32784060)
- [[Dietary Sucrose co-treated with the compound] affects cholesterol metabolic process] which results in increased abundance of Cholesterol, in Serum (PMID 32784060)
- [[Dietary Sucrose co-treated with the compound] affects cholesterol metabolic process] which results in increased abundance of Cholesterol Esters, in Serum (PMID 32784060)
- [Dietary Sucrose co-treated with the compound] results in increased cholesterol metabolic process, in Serum (PMID 39084266)
- [[Dietary Sucrose co-treated with the compound] results in increased cholesterol metabolic process] which results in increased abundance of Cholesterol, in Serum (PMID 39084266)
- [[Dietary Sucrose co-treated with the compound] results in increased cholesterol metabolic process] which results in increased abundance of Cholesterol, HDL, in Serum (PMID 39084266)
- [[Dietary Sucrose co-treated with the compound] results in increased cholesterol metabolic process] which results in increased abundance of Cholesterol, LDL, in Serum (PMID 39084266)
- Diethylhexyl Phthalate promotes the reaction [[[Streptozocin co-treated with the compound] affects cholesterol metabolic process] which results in decreased abundance of Cholesterol, HDL], in Serum (PMID 33484791)
- Diethylhexyl Phthalate promotes the reaction [[[Streptozocin co-treated with the compound] affects cholesterol metabolic process] which results in increased abundance of Cholesterol], in Serum (PMID 33484791)
- Diethylhexyl Phthalate promotes the reaction [[[Streptozocin co-treated with the compound] affects cholesterol metabolic process] which results in increased abundance of Cholesterol, LDL], in Serum (PMID 33484791)
- evodiamine inhibits the reaction [[the compound affects cholesterol metabolic process] which results in increased abundance of Cholesterol], in Plasma (PMID 34902249)
- evodiamine inhibits the reaction [[the compound affects cholesterol metabolic process] which results in increased abundance of Cholesterol, LDL], in Plasma (PMID 34902249)
- flavangenol inhibits the reaction [[the compound results in increased cholesterol metabolic process] which results in increased abundance of Cholesterol], in Liver (PMID 22227333)
- Folic Acid inhibits the reaction [[the compound affects cholesterol metabolic process] which results in increased abundance of Cholesterol], in Liver (PMID 26400185)
- ginkgolide B inhibits the reaction [[[APOE protein affects the susceptibility to the compound] which affects cholesterol metabolic process] which affects the abundance of Cholesterol], in Serum (PMID 32976958)
- ginkgolide B inhibits the reaction [[[APOE protein affects the susceptibility to the compound] which affects cholesterol metabolic process] which affects the abundance of Cholesterol], in Liver (PMID 32976958)
- ginsenoside Rg3 inhibits the reaction [[[Streptozocin co-treated with the compound] affects cholesterol metabolic process] which results in decreased abundance of Cholesterol, HDL], in Serum (PMID 39579577)
- ginsenoside Rg3 inhibits the reaction [[[Streptozocin co-treated with the compound] affects cholesterol metabolic process] which results in increased abundance of Cholesterol], in Serum (PMID 39579577)
- ginsenoside Rg3 inhibits the reaction [[[Streptozocin co-treated with the compound] affects cholesterol metabolic process] which results in increased abundance of Cholesterol, LDL], in Serum (PMID 39579577)
- ginsenoside Rh4 inhibits the reaction [[[the compound co-treated with Streptozocin] affects cholesterol metabolic process] which results in decreased abundance of Cholesterol, HDL], in Serum (PMID 33359794)
- ginsenoside Rh4 inhibits the reaction [[[the compound co-treated with Streptozocin] affects cholesterol metabolic process] which results in increased abundance of Cholesterol], in Serum (PMID 33359794)
- ginsenoside Rh4 inhibits the reaction [[[the compound co-treated with Streptozocin] affects cholesterol metabolic process] which results in increased abundance of Cholesterol, LDL], in Serum (PMID 33359794)
- lac dye inhibits the reaction [[the compound affects cholesterol metabolic process] which results in increased abundance of Cholesterol], in Plasma (PMID 36828244)
- Metformin inhibits the reaction [[the compound affects cholesterol metabolic process] which results in decreased abundance of Cholesterol, HDL], in Serum (PMID 36592823)
- Metformin inhibits the reaction [[the compound affects cholesterol metabolic process] which results in decreased abundance of Cholesterol, HDL], in Liver (PMID 36592823)
- Metformin inhibits the reaction [[the compound affects cholesterol metabolic process] which results in increased abundance of Cholesterol], in Serum (PMID 36592823)
- Metformin inhibits the reaction [[the compound affects cholesterol metabolic process] which results in increased abundance of Cholesterol], in Liver (PMID 36592823)
- Metformin inhibits the reaction [[the compound affects cholesterol metabolic process] which results in increased abundance of Cholesterol, LDL], in Serum (PMID 36592823)
- Metformin inhibits the reaction [[the compound affects cholesterol metabolic process] which results in increased abundance of Cholesterol, LDL], in Liver (PMID 36592823)
- Metformin inhibits the reaction [[[Streptozocin co-treated with the compound] affects cholesterol metabolic process] which results in decreased abundance of Cholesterol, HDL], in Serum (PMID 37337224)
- Metformin inhibits the reaction [[[Streptozocin co-treated with the compound] affects cholesterol metabolic process] which results in increased abundance of Cholesterol], in Serum (PMID 37337224)
- Metformin inhibits the reaction [[[Streptozocin co-treated with the compound] affects cholesterol metabolic process] which results in increased abundance of Cholesterol, LDL], in Serum (PMID 37337224)
- [methylmercuric chloride co-treated with the compound] affects cholesterol metabolic process, in Plasma (PMID 39921560)
- [[methylmercuric chloride co-treated with the compound] affects cholesterol metabolic process] which results in increased abundance of Cholesterol, in Plasma (PMID 39921560)
- neohesperidin inhibits the reaction [[the compound affects cholesterol metabolic process] which results in increased abundance of Cholesterol], in Serum (PMID 32759940)
- neohesperidin inhibits the reaction [[the compound affects cholesterol metabolic process] which results in increased abundance of Cholesterol], in Liver (PMID 32759940)
- omaveloxolone analog promotes the reaction [[[Streptozocin co-treated with the compound] affects cholesterol metabolic process] which results in increased abundance of Cholesterol], in Serum (PMID 32410268)
- omaveloxolone analog promotes the reaction [[[Streptozocin co-treated with the compound] affects cholesterol metabolic process] which results in increased abundance of Cholesterol, HDL], in Serum (PMID 32410268)
- perfluorooctanoic acid inhibits the reaction [[[the compound co-treated with Cholesterol, Dietary] affects cholesterol metabolic process] which results in increased abundance of Cholesterol], in Liver (PMID 26942110)
- perfluorooctanoic acid promotes the reaction [[[the compound co-treated with Cholesterol, Dietary] affects cholesterol metabolic process] which results in increased abundance of Cholesterol], in Plasma (PMID 26942110)
- perfluorooctanoic acid promotes the reaction [[[the compound co-treated with Cholesterol, Dietary] affects cholesterol metabolic process] which results in increased abundance of Cholesterol], in Ovary (PMID 26942110)
- propamocarb affects the reaction [[[APOE protein affects the susceptibility to the compound] which affects cholesterol metabolic process] which affects the abundance of Cholesterol], in Serum (PMID 34426332)
- propamocarb affects the reaction [[[APOE protein affects the susceptibility to the compound] which affects cholesterol metabolic process] which affects the abundance of Cholesterol, HDL], in Serum (PMID 34426332)
- propamocarb affects the reaction [[[APOE protein affects the susceptibility to the compound] which affects cholesterol metabolic process] which affects the abundance of Cholesterol, LDL], in Serum (PMID 34426332)
- propamocarb affects the reaction [[the compound affects cholesterol metabolic process] which results in increased abundance of Cholesterol, LDL], in Serum (PMID 34426332)
- propamocarb promotes the reaction [[the compound affects cholesterol metabolic process] which results in increased abundance of Cholesterol], in Serum (PMID 34426332)
- propamocarb promotes the reaction [[the compound affects cholesterol metabolic process] which results in increased abundance of Cholesterol], in Liver (PMID 34426332)
- [propiconazole affects the susceptibility to the compound] which affects cholesterol metabolic process, in Plasma (PMID 39718591)
- [[propiconazole affects the susceptibility to the compound] which affects cholesterol metabolic process] which affects the abundance of Cholesterol, in Plasma (PMID 39718591)
- qidan inhibits the reaction [[the compound affects cholesterol metabolic process] which results in decreased abundance of Cholesterol, HDL], in Serum (PMID 36592823)
- qidan inhibits the reaction [[the compound affects cholesterol metabolic process] which results in decreased abundance of Cholesterol, HDL], in Liver (PMID 36592823)
- qidan inhibits the reaction [[the compound affects cholesterol metabolic process] which results in increased abundance of Cholesterol], in Serum (PMID 36592823)
- qidan inhibits the reaction [[the compound affects cholesterol metabolic process] which results in increased abundance of Cholesterol], in Liver (PMID 36592823)
- qidan inhibits the reaction [[the compound affects cholesterol metabolic process] which results in increased abundance of Cholesterol, LDL], in Serum (PMID 36592823)
- qidan inhibits the reaction [[the compound affects cholesterol metabolic process] which results in increased abundance of Cholesterol, LDL], in Liver (PMID 36592823)
- Quinic Acid inhibits the reaction [[the compound affects cholesterol metabolic process] which results in increased abundance of Cholesterol], in Serum (PMID 36006763)
- scutellarin inhibits the reaction [[[Streptozocin co-treated with the compound] affects cholesterol metabolic process] which results in decreased abundance of Cholesterol, HDL], in Serum (PMID 34610774)

Compound: Dietary Fats (MeSH D004041)
